C8y-C8y:N1a+*-*+O5x:C8y+N5x-C8y+N4x; N5x-N4x:*-*:C8x+C8y-C8x+C8y
KEGG reaction class RC00477 (atom-type changes at the reaction centre, the different atoms and the matched atoms)

Substrate-product pairs:
- ATP / ITP
- ADP / IDP
- AMP / IMP
- Adenine / Hypoxanthine
- 5'-Methylthioadenosine / 5'-S-Methyl-5'-thioinosine
- Adenosine / Inosine
- Deoxyadenosine / Deoxyinosine
- 3',5'-Cyclic AMP / 3',5'-Cyclic IMP
- 5'-Deoxyadenosine / 5'-Deoxyinosine
- Futalosine / 6-Amino-6-deoxyfutalosine
- tRNA adenine / tRNA hypoxanthine
- tRNA(Ala) hypoxanthine / tRNA(Ala) adenine

Reactions:
- ATP + H2O <=> ITP + Ammonia (R00088)
- ADP + H2O <=> IDP + Ammonia (R00123)
- AMP + H2O <=> IMP + Ammonia (R00181)
- Adenine + H2O <=> Hypoxanthine + Ammonia (R01244)
- Adenosine + H2O <=> Inosine + Ammonia (R01560)
- Deoxyadenosine + H2O <=> Deoxyinosine + Ammonia (R02556)
- 5'-Methylthioadenosine + H2O <=> 5'-S-Methyl-5'-thioinosine + Ammonia (R09660)
- tRNA adenine + H2O <=> tRNA hypoxanthine + Ammonia (R10223)
- tRNA(Ala) adenine + H2O <=> tRNA(Ala) hypoxanthine + Ammonia (R10231)
- 6-Amino-6-deoxyfutalosine + H2O <=> Futalosine + Ammonia (R10695)
- 5'-Deoxyadenosine + H2O <=> 5'-Deoxyinosine + Ammonia (R11094)
- 3',5'-Cyclic AMP + H2O <=> 3',5'-Cyclic IMP + Ammonia (R11619)

Pathways:
- Ubiquinone and other terpenoid-quinone biosynthesis (rn00130)
- Purine metabolism (rn00230)
- Cysteine and methionine metabolism (rn00270)
- Metabolic pathways (rn01100)
- Biosynthesis of secondary metabolites (rn01110)
- Nucleotide metabolism (rn01232)
- Biosynthesis of cofactors (rn01240)

Orthologs:
- adenine deaminase [EC:3.5.4.2] (K01486)
- adenosine deaminase [EC:3.5.4.4] (K01488)
- AMP deaminase [EC:3.5.4.6] (K01490)
- purine-nucleoside/S-methyl-5'-thioadenosine phosphorylase / adenosine deaminase [EC:2.4.2.1 2.4.2.28 3.5.4.4] (K05810)
- tRNA(adenine34) deaminase [EC:3.5.4.33] (K11991)
- 5-methylthioadenosine/S-adenosylhomocysteine deaminase [EC:3.5.4.31 3.5.4.28] (K12960)
- tRNA-specific adenosine deaminase 1 [EC:3.5.4.34] (K15440)
- aminodeoxyfutalosine deaminase [EC:3.5.4.40] (K18286)
- adenosine deaminase CECR1 [EC:3.5.4.4] (K19572)
- aminodeoxyfutalosine deaminase [EC:3.5.4.40] (K20810)
- adenine deaminase [EC:3.5.4.2] (K21053)
- cAMP deaminase [EC:3.5.4.46] (K21589)
